Type: chemical
Organism: Homo sapiens

Targets:
[this chemical] down-regulates the activity of BCL2 by chemical inhibition. PMID 23291630

Regulator: venetoclax
Identifier: CHEBI:133021